Relations of Homo sapiens NFATC3 in Comparative Toxicogenomics Database, through Pathway Commons
This database curates links between chemicals and genes. Its gene-to-gene pairs are inferred by rule, often only because both genes are linked to the same chemical, so the cited papers may not show a direct effect.

NFATC3 controls expression of H2AX [PMID 31822296]; TNFSF10 [PMID 21603612].
NFATC3 is affected by Aroclor 1254 [PMID 16934159]; Arsenic [PMID 18414638, 31822296]; Arsenic Trioxide [PMID 29633893]; FR900359 [PMID 37730182]; N-acetyl-L-cysteine [PMID 31822296]; Vitamin E [PMID 19244175]; acrolein [PMID 32699268, 32845096]; acrylamide [PMID 32763439]; aflatoxin B1 [PMID 27153756, 30157460]; alpha-pinene [PMID 32699268]; antimycin A [PMID 33512557]; aristolochic acid A [PMID 33212167]; benzene [PMID 33064461]; benzo[a]pyrene [PMID 20064835, 27901495]; bisphenol A [PMID 31601247]; cadmium atom [PMID 35301059]; caffeine [PMID 35688186]; cisplatin [PMID 21858171, 27392435]; copper(II) sulfate [PMID 19549813]; coumarin [PMID 35688186]; cyclosporin A [PMID 31822296]; diazinon [PMID 22964155]; diuron [PMID 35967413]; ethanol [PMID 26220687]; fenpyroximate [PMID 33512557].
NFATC3 is affected by harmine [PMID 25751815]; methotrexate [PMID 17400583]; methylarsonous acid [PMID 20886546]; ozone [PMID 32699268, 32845096]; perfluorohexanesulfonic acid [PMID 25812627]; perfluorononanoic acid [PMID 25812627]; perfluorooctane-1-sulfonic acid [PMID 25812627]; perfluorooctanoic acid [PMID 25812627]; picoxystrobin [PMID 33512557]; piroxicam [PMID 21858171]; simvastatin [PMID 20369390]; sodium arsenite [PMID 26220687]; tebufenpyrad [PMID 33512557]; urethane [PMID 28818685]; valproic acid [PMID 29154799, 29501571]; volatile organic compound [PMID 32699268].
NFATC3 is in a complex with BCL2; RAG1.